ODE metabolite update (SBML model, repository matthiaskoenig/sbmlutils)

Diauxic Growth Model
Description
Dynamic Flux Balance Analysis of Diauxic Growth in Escherichia coli
The key variables in the mathematical model of the metabolic network are the glucose concentration (Glcxt), the acetate concentration (Ac), the biomass concentration (X), and the oxygen concentration (O2) in the gas phase.
This file has been produced by Matthias Koenig.
Copyright © 2017 Matthias Koenig
Redistribution and use of any part of this model, with or without modification, are permitted provided that the following conditions are met:
Redistributions of this SBML file must retain the above copyright notice, this list of conditions and the following disclaimer.
Redistributions in a different form must reproduce the above copyright notice, this list of conditions and the following disclaimer in the documentation and/or other materials provided with the distribution.

Compartments: bioreactor (size 1)

Species
- glucose: symbol Glcxt; initial 10.8
- acetate: symbol Ac; initial 0.4
- oxygen: symbol O2; initial 0.21
- biomass: symbol X; initial 0.001

Reactions
1. update_Glcxt: glucose => (nothing)
   rate = vGlcxt * Y * bioreactor * Glcxt / (Km_vFBA + Glcxt)
2. update_Ac: acetate => (nothing)
   rate = vAc * Y * bioreactor * Ac / (Km_vFBA + Ac)
3. update_O2: oxygen => (nothing)
   rate = vO2 * Y * bioreactor * O2 / (Km_vFBA + O2)
4. update_X: (nothing) => biomass
   rate = vX * Y * bioreactor

Rules and equations
- Y = 1 * X

Parameters
vGlcxt (vGlcxt (FBA flux)) = 1 10^-3 mole 3600*second^-1 gram^-1; vAc (vAc (FBA flux)) = 1 10^-3 mole 3600*second^-1 gram^-1; vO2 (vO2 (FBA flux)) = 1 10^-3 mole 3600*second^-1 gram^-1; vX (vX (FBA flux)) = 1 10^-3 mole 3600*second^-1 gram^-1; Km_vFBA = 0.02 10^-3 mole litre^-1